Sox4 (MGI:MGI:98366)
Organism: Mus musculus
Type: Gene Ontology causal activity model

Annotated activities:
- Sox4 has DNA-binding transcription factor activity, RNA polymerase II-specific [PMID 22344693]
- Sox4 acts causally upstream of or within somatic stem cell population maintenance (acts on population of hematopoietic stem cell) [PMID 19379700]
- Sox4 acts causally upstream of or within endocrine pancreas development [PMID 16306355]
- Sox4 acts causally upstream of or within positive regulation of transcription by RNA polymerase II [PMID 9632656]
- Sox4 acts causally upstream of or within hematopoietic stem cell homeostasis [PMID 26880577]
- Sox4 has protein binding; input Pou5f1 [PMID 22344693]
Other statements:
- Sox4 (located in nucleus (part of colon)) [PMID 15645444]
- Sox4 (located in nucleus (part of hindgut)) [PMID 15645444]
- Sox4 (located in nucleus (part of islets of Langerhans)) [PMID 16306355]
- Sox4 (part of transcription regulator complex) [PMID 22344693]